Folate and 1-C metabolism
Homo sapiens, MitoCarta3.0 (Rath et al. 2021, PMID:33174596)

Parent terms: is a Vitamin metabolism

Members (21):
- ALDH1L1 (aldehyde dehydrogenase 1 family member L1): (matrix)
- ALDH1L2 (aldehyde dehydrogenase 1 family member L2): (matrix)
- ALDH7A1 (aldehyde dehydrogenase 7 family member A1): (matrix)
- AMT (aminomethyltransferase): (matrix)
- CHDH (choline dehydrogenase): (inner membrane)
- DMGDH (dimethylglycine dehydrogenase): (matrix)
- FPGS (folylpolyglutamate synthase): (matrix)
- GTPBP3 (GTP binding protein 3, mitochondrial): (matrix)
- MTFMT (mitochondrial methionyl-tRNA formyltransferase): (matrix)
- MTHFD1L (methylenetetrahydrofolate dehydrogenase (NADP+ dependent) 1 like): (matrix)
- MTHFD2 (methylenetetrahydrofolate dehydrogenase (NADP+ dependent) 2, methenyltetrahydrofolate cyclohydrolase): (matrix)
- MTHFD2L (methylenetetrahydrofolate dehydrogenase (NADP+ dependent) 2 like): (matrix)
- MTHFS (methenyltetrahydrofolate synthetase): (matrix)
- MTO1 (mitochondrial tRNA translation optimization 1): (matrix)
- QDPR (quinoid dihydropteridine reductase): (matrix)
- SARDH (sarcosine dehydrogenase): (matrix)
- SFXN1 (sideroflexin 1): (inner membrane)
- SFXN3 (sideroflexin 3): (inner membrane)
- SHMT2 (serine hydroxymethyltransferase 2): (matrix)
- SLC25A32 (solute carrier family 25 member 32): (inner membrane)
- SLC25A38 (solute carrier family 25 member 38): (inner membrane)
